MNXR144914: tRNA uridine 5-carboxymethylaminomethyl modification

Reaction: (6S)-5-formyl-5,6,7,8-tetrahydrofolate (MNXM1091982) + AH2 (MNXM1102421) + tRNA containing s2U (MNXM1104810) + glycine (MNXM29) = (6S)-5,6,7,8-tetrahydrofolate (MNXM1103936) + A (MNXM35) + tRNA containing cnm5s2U (MNXM740282) + H2O (WATER)
Not balanced or not checked.
Compounds:
- (6S)-5-formyl-5,6,7,8-tetrahydrofolate (MNXM1091982; chebi:57457), C20H21N7O7, charge -2, SMILES NC1=NC2=C(C(=O)N1)N(C=O)[C@@H](CNC1=CC=C(C(=O)N[C@@H](CCC(=O)[O-])C(=O)[O-])C=C1)CN2
- AH2 (MNXM1102421; seedM:cpd11610)
- tRNA containing s2U (MNXM1104810; seedM:cpd17467)
- glycine (MNXM29; chebi:57305), C2H5NO2, charge 0, SMILES [NH3+]CC(=O)[O-]
- (6S)-5,6,7,8-tetrahydrofolate (MNXM1103936; chebi:57453), C19H21N7O6, charge -2, SMILES NC1=NC2=C(N[C@@H](CNC3=CC=C(C(=O)N[C@@H](CCC(=O)[O-])C(=O)[O-])C=C3)CN2)C(=O)N1
- A (MNXM35; chebi:13193), H4*, charge 0, SMILES [H][*]([H])([H])[H]
- tRNA containing cnm5s2U (MNXM740282; seedM:cpd17468)
- H2O (WATER; mnx:WATER), H2O, charge 0, SMILES [H]O[H]

The same reaction in each source database:
- ModelSEED rxn14208 (tRNA uridine 5-carboxymethylaminomethyl modification; R08701): Glycine + 5-Formyltetrahydrofolate + AH2 + tRNA containing s2U = H2O + Tetrahydrofolate + A + tRNA containing cnm5s2U
